Disease: Alsahan-Harris syndrome
KEGG disease H02991
Category: Congenital malformation

Alsahan-Harris syndrome (ALHAS) is a severe autosomal recessive prenatal ciliopathy associated with life-limiting congenital anomalies. It has been reported that mutations in TBC1D32 cause this syndrome. TBC1D32 is involved in the development and function of cilia and is expressed in the developing hypothalamus and pituitary gland.

Genes
  TBC1D32 (TBC1 domain family member 32)

Classification
  Human diseases in ICD-11 classification > 20 Developmental anomalies > Multiple developmental anomalies or syndromes > LD2F  Syndromes with multiple structural anomalies, without predominant body system involvement

Cross-references
  ICD-11: LD2F.Y
  OMIM: 621307

References
  Alsahan N and Alkuraya FS. Confirming TBC1D32-related ciliopathy in humans. Am J Med Genet A 182:1985-1987 (2020) doi:10.1002/ajmg.a.61717
  Harris SC et al. Diagnosis of TBC1D32-associated conditions: Expanding the phenotypic spectrum of a complex ciliopathy. Am J Med Genet A 191:1282-1292 (2023) doi:10.1002/ajmg.a.63150
